Pathway figure: Mitochondrial Quality Control: A Pathophysiological Mechanism and Therapeutic Target for Stroke
Paper: Mitochondrial Quality Control: A Pathophysiological Mechanism and Therapeutic Target for Stroke. Miaoxian Yang, et al. Front Mol Neurosci. 2021;14:786099. PMC8832032, F4
Text mining of the figure suggests these Homo sapiens genes: BNIP3, TBK1, ATG12, ATG5, ATG7, ATG10, PINK1, PGAM5

Caption: Mitochondrial mitophagy processes. The damaged mitochondria with membrane depolarization initiate OMM protein ubiquitylation at the first stage of mitophagy. Then, the IMM protein PTEN-induced putative kinase protein 1 (PINK1) is accumulated and translocated to OMM, and the damaged mitochondria with membrane depolarization initiate OMM protein ubiquitylation at the first stage of mitophagy. Then, the IMM protein PINK1 is accumulated as a functional full-length form and is translocated to OMM where it triggers the mitophagy pathways through recruiting the E3 ligase Parkin. The amplified ubiquitin signals on the impaired mitochondria subsequently recruit mitophagy adaptors (OPTIN, NBR1, BNIP3, NIX, NDP52, and p62/SQSTM1), which bind to autophagy core units and facilitate the synthesis of autophagosomes. The following processes of engulfing mitochondria are regulated by more than 30 kinds of Atg. The last stage of mitophagy is the autophagosome-lysosome fusion that is modulated by the Atg8 family, consisting of LC3 and GABARAP subfamilies. Apart from the archetypical PINK1/Parkin pathway, BNIP3L/NIX, FUNDC1, AMBRA1, and the lipid receptor Cardiolipin is also involved in mitophagy where it triggers the mitophagy pathways through recruiting the E3 ligase Parkin. The amplified ubiquitin signals on the impaired mitochondria subsequently recruit mitophagy adaptors (OPTIN, NBR1, BNIP3, NIX, NDP52, and p62/SQSTM1), which bind to autophagy core units to facilitate the synthesis of autophagosomes. The following processes of engulfing mitochondria are regulated by more than 30 kinds of autophagy-related proteins (Atg). The last stage of mitophagy is the autophagosome-lysosome fusion that is modulated by the Atg8 family, consisting of LC3 and GABARAP subfamilies. Apart from the archetypical PINK1/Parkin pathway, BNIP3L/NIX, FUNDC1, AMBRA1, and the lipid receptor cardiolipin are also involved in mitophagy.
